tetracosanoyl-CoA(4-) (Homo sapiens): relations recorded in HumanCyc
Pathway Commons derived these pairs by rule from the database's reactions. Any PMIDs belong to those reactions, and may not test the pair.

tetracosanoyl-CoA(4-) is used to produce N-tetracosanoylsphinganine.
tetracosanoyl-CoA(4-) reacts with sphinganine(1+).